L-tryptophan biosynthesis in Lactococcus lactis subsp. lactis (strain IL1403) (Streptococcus lactis)

Class: Amino-acid biosynthesis

Sub-pathway: L-tryptophan from chorismate
Step 1 of 5: Anthranilate synthase component 1, gene trpE (LL1470), UniProt Q02001, EC 4.1.3.27
  chorismate + L-glutamine = anthranilate + pyruvate + L-glutamate + H(+) [RHEA:21732]
  Cofactors: Mg(2+)
  Regulation: Feedback inhibited by tryptophan.
  Function: Part of a heterotetrameric complex that catalyzes the two-step biosynthesis of anthranilate, an intermediate in the biosynthesis of L-tryptophan. In the first step, the glutamine-binding beta subunit (TrpG) of anthranilate synthase (AS) provides the glutamine amidotransferase activity which generates ammonia as a substrate that, along with chorismate, is used in the second step, catalyzed by the large alpha subunit of AS (TrpE) to produce anthranilate. In the absence of TrpG, TrpE can synthesize anthranilate directly from chorismate and high concentrations of ammonia (By similarity).
Step 1 of 5: Anthranilate synthase component 2, gene trpG (LL1469), UniProt Q02003, EC 4.1.3.27
  chorismate + L-glutamine = anthranilate + pyruvate + L-glutamate + H(+) [RHEA:21732]
Step 2 of 5: Anthranilate phosphoribosyltransferase, gene trpD (LL1468), UniProt Q02000, EC 2.4.2.18
  N-(5-phospho-beta-D-ribosyl)anthranilate + diphosphate = 5-phospho-alpha-D-ribose 1-diphosphate + anthranilate [RHEA:11768]
  Cofactors: Mg(2+)
  Function: Catalyzes the transfer of the phosphoribosyl group of 5-phosphorylribose-1-pyrophosphate (PRPP) to anthranilate to yield N-(5'-phosphoribosyl)-anthranilate (PRA).
  Evidence for the pathway: by sequence model
Step 3 of 5: N-(5'-phosphoribosyl)anthranilate isomerase, gene trpF (LL1466), UniProt Q02002, EC 5.3.1.24
  N-(5-phospho-beta-D-ribosyl)anthranilate = 1-(2-carboxyphenylamino)-1-deoxy-D-ribulose 5-phosphate [RHEA:21540]
Step 4 of 5: Indole-3-glycerol phosphate synthase, gene trpC (LL1467), UniProt Q01999, EC 4.1.1.48
  1-(2-carboxyphenylamino)-1-deoxy-D-ribulose 5-phosphate + H(+) = (1S,2R)-1-C-(indol-3-yl)glycerol 3-phosphate + CO2 + H2O [RHEA:23476]
Step 5 of 5: Tryptophan synthase alpha chain, gene trpA (LL1462), UniProt Q01997, EC 4.2.1.20
  (1S,2R)-1-C-(indol-3-yl)glycerol 3-phosphate + L-serine = D-glyceraldehyde 3-phosphate + L-tryptophan + H2O [RHEA:10532]
  Function: The alpha subunit is responsible for the aldol cleavage of indoleglycerol phosphate to indole and glyceraldehyde 3-phosphate.
  Evidence for the pathway: by sequence model
Step 5 of 5: Tryptophan synthase beta chain, gene trpB (LL1463), UniProt Q01998, EC 4.2.1.20
  (1S,2R)-1-C-(indol-3-yl)glycerol 3-phosphate + L-serine = D-glyceraldehyde 3-phosphate + L-tryptophan + H2O [RHEA:10532]
  Cofactors: pyridoxal 5'-phosphate
  Function: The beta subunit is responsible for the synthesis of L-tryptophan from indole and L-serine.
